A lipid-related gene of Arabidopsis thaliana (LIPID MAPS Proteome Database).

EC Number: 3.1.1.-
Similarity: Belongs to the 'GDSL' lipolytic enzyme family. {ECO:0000305}.
Subcellular Location: Secreted {ECO:0000305}.
BioCyc pathways: triacylglycerol degradation
GO function: lipase activity (IEA)
GO process: lipid catabolic process (IEA)
GO component: extracellular region (IEA)
Domains: Lipase, GDSL; Lipase, GDSL, active site

The entry described above is AT1G71250, GDSL esterase/lipase (Arabidopsis thaliana).